matairesinol
Homo sapiens, Comparative Toxicogenomics Database, MeSH C068935

Matairesinol results in increased expression of mRNA:
- BAX, CASP9 (PMID 25922263)

Matairesinol binds to protein:
- ESR1 (PMID 35631411)
- POTEE (PMID 33765217)

Matairesinol results in increased phosphorylation of protein:
- PRKAA1, PRKAA2 (PMID 23691032)

Matairesinol results in decreased expression of protein:
- CTNNB1 (PMID 20510325)

Matairesinol results in decreased phosphorylation of protein:
- PPARA (PMID 23691032)

Matairesinol results in decreased secretion of protein:
- TNF (PMID 29740324)

Interactions in context:
- [matairesinol affects the activity of ABCB1 protein] which results in increased abundance of Daunorubicin (PMID 18204840)
- [matairesinol affects the activity of ABCC1 protein] which results in increased abundance of fluorexon (PMID 18204840)
- matairesinol binds to and results in increased activity of ADIPOR1 protein (PMID 23691032)
- [matairesinol co-treated with TNFSF10 protein modified form] results in increased cleavage of BID (PMID 19935713)
- [matairesinol co-treated with TNFSF10 protein modified form] results in increased activity of CASP3 protein (PMID 19935713)
- CYP17A1 gene SNP affects the susceptibility to [Phytoestrogens results in increased abundance of matairesinol] (PMID 16702327)
- matairesinol inhibits the reaction [IL6 results in increased expression of STAT3 protein] (PMID 25100250)

Effects on cell and tissue processes:
- matairesinol results in increased negative regulation of cell cycle phase transition, in Precursor Cells, T-Lymphoid, Cell Line, Tumor (PMID 25922263)
- matairesinol results in increased negative regulation of cell growth, in Cell Line, Tumor (PMID 31255282)
- matairesinol results in increased negative regulation of cell population proliferation, in MCF-7 Cells (PMID 22037685)
- matairesinol results in increased negative regulation of cell population proliferation, in Breast, Cell Line, Tumor (PMID 22037685)
- matairesinol results in increased negative regulation of cell population proliferation, in Colon, Cell Line, Tumor (PMID 20510325)
- matairesinol results in increased negative regulation of inflammatory response to antigenic stimulus, in Neutrophils (PMID 29740324)
- matairesinol results in increased negative regulation of protein kinase B signaling, in Prostate, Cell Line, Tumor (PMID 19935713)
- matairesinol results in increased negative regulation of Wnt signaling pathway, in Colon, Cell Line, Tumor (PMID 20510325)
- [matairesinol co-treated with TNFSF10 protein modified form] results in increased positive regulation of apoptotic DNA fragmentation, in Prostate, Cell Line, Tumor (PMID 19935713)
- matairesinol results in increased positive regulation of apoptotic process, in Precursor Cells, T-Lymphoid, Cell Line, Tumor (PMID 25922263)
- matairesinol results in increased positive regulation of apoptotic process, in Cell Line, Tumor (PMID 31255282)
- matairesinol results in decreased positive regulation of cell population proliferation, in Precursor Cells, T-Lymphoid, Cell Line, Tumor (PMID 25922263)
- [matairesinol co-treated with TNFSF10 protein modified form] results in increased positive regulation of mitochondrial depolarization, in Prostate, Cell Line, Tumor (PMID 19935713)
- matairesinol inhibits the reaction [Caffeine results in increased proton export across plasma membrane], in Stomach, Cell Line, Tumor (PMID 28525714)
- matairesinol results in increased reactive oxygen species biosynthetic process, in Precursor Cells, T-Lymphoid, Cell Line, Tumor (PMID 25922263)
